MNXR168451: reaction in the MetaNetX namespace

Reaction: hexadecanoyl-CoA (MNXM1106160) + 2-O-hexadecanoyl-alpha,alpha-trehalose (MNXM146066) = 2-O,3-O-dihexadecanoyl-alpha,alpha-trehalose (MNXM146898) + CoA (MNXM727276)
Mass and charge balanced.
Compounds:
- hexadecanoyl-CoA (MNXM1106160; chebi:57379), C37H62N7O17P3S, charge -4, SMILES CCCCCCCCCCCCCCCC(=O)SCCNC(=O)CCNC(=O)[C@H](O)C(C)(C)COP(=O)([O-])OP(=O)([O-])OC[C@H]1O[C@@H](N2C=NC3=C2N=CN=C3N)[C@H](O)[C@@H]1OP(=O)([O-])[O-]
- 2-O-hexadecanoyl-alpha,alpha-trehalose (MNXM146066; chebi:84041), C28H52O12, charge 0, SMILES CCCCCCCCCCCCCCCC(=O)O[C@H]1[C@@H](O[C@H]2O[C@H](CO)[C@@H](O)[C@H](O)[C@H]2O)O[C@H](CO)[C@@H](O)[C@@H]1O
- 2-O,3-O-dihexadecanoyl-alpha,alpha-trehalose (MNXM146898; chebi:84042), C44H82O13, charge 0, SMILES CCCCCCCCCCCCCCCC(=O)O[C@H]1[C@@H](O[C@H]2O[C@H](CO)[C@@H](O)[C@H](O)[C@H]2O)O[C@H](CO)[C@@H](O)[C@@H]1OC(=O)CCCCCCCCCCCCCCC
- CoA (MNXM727276; chebi:57287), C21H32N7O16P3S, charge -4, SMILES CC(C)(COP(=O)([O-])OP(=O)([O-])OC[C@H]1O[C@@H](N2C=NC3=C2N=CN=C3N)[C@H](O)[C@@H]1OP(=O)([O-])[O-])[C@@H](O)C(=O)NCCC(=O)NCCS

The same reaction in each source database:
- Rhea 44056: 2-O-hexadecanoyl-alpha,alpha-trehalose + hexadecanoyl-CoA = 2-O,3-O-dihexadecanoyl-alpha,alpha-trehalose + CoA
